Pathway: tRNA-queuosine biosynthesis
Organism: Dichelobacter nodosus (strain VCS1703A)

Class: tRNA modification

Member: S-adenosylmethionine:tRNA ribosyltransferase-isomerase, gene queA (DNO_0026), UniProt A5EWY6, EC 2.4.99.17
  7-aminomethyl-7-carbaguanosine(34) in tRNA + S-adenosyl-L-methionine = epoxyqueuosine(34) in tRNA + adenine + L-methionine + 2 H(+) [RHEA:32155]
  Location: Cytoplasm
  Function: Transfers and isomerizes the ribose moiety from AdoMet to the 7-aminomethyl group of 7-deazaguanine (preQ1-tRNA) to give epoxyqueuosine (oQ-tRNA).
  Evidence for the pathway: by sequence model
Member: Queuine tRNA-ribosyltransferase, gene tgt (DNO_0319), UniProt A5EW66, EC 2.4.2.29
  7-aminomethyl-7-carbaguanine + guanosine(34) in tRNA = 7-aminomethyl-7-carbaguanosine(34) in tRNA + guanine [RHEA:24104]
  Cofactors: Zn(2+)
  Evidence for the pathway: by sequence model
